Pathway figure: Proposed regulatory role of Ptc1p in the HOG response pathway (; )
Paper: Mitochondrial Inheritance Is Delayed in Saccharomyces cerevisiae Cells Lacking the Serine/Threonine Phosphatase PTC1. Amy D. Roeder, et al. Mol Biol Cell. 1998 Apr;9(4):917-930. PMC25318, F5
Text mining of the figure suggests these Homo sapiens genes: MAPK12, MAPK13, MAPK10, MAP2K5, MAPK3, MAPK11, MAPK9, THRB, TYR, MAP2K7, MAPK8, MAP2K6, MAP2K3, MAPK1, THRA, MAPK14, MAP2K4

Caption: Proposed regulatory role of Ptc1p in the HOG response pathway (; ). When yeast cells are exposed to conditions of high extracellular osmolarity, the HOG MAP kinase cascade (shown above) is activated, producing a variety of cellular responses, including glycerol production. Under conditions of normal extracellular osmolarity, the kinase cascade is inactivated. Yeast cells also contain a second transmembrane osmosensor, Sho1p (not shown), which activates the Pbs2p kinase directly in response to high osmolarity (; ).
